Organism: Escherichia coli K-12 MG1655
EC: 2.7.-.-
Location: Cell inner membrane; Multi-pass membrane protein
General function: Involved in catalytic activity
Specific function: Catalyzes the addition of a phosphoethanolamine moiety to the lipid A. The phosphoethanolamine modification is required for resistance to polymyxin

## Pathways
Cationic antimicrobial peptide (CAMP) resistance (eco01503)

## Metabolites
O-Phosphoethanolamine

## Gene Ontology
Component: cell part; integral to membrane; intrinsic to membrane; membrane part
Function: catalytic activity; hydrolase activity; hydrolase activity, acting on ester bonds; sulfuric ester hydrolase activity
Process: metabolic process

## References
PMID 9278503, PMID 7610040, PMID 16738553, PMID 8282725, PMID 16079137

Protein: Phosphoethanolamine transferase eptA (eptA, b4114, UniProt P30845); also called Polymyxin resistance protein pmrC